Automatic matches of the figure's words to Homo sapiens gene names (unchecked): MRE11, ATR, MCM5, MCM2, PRL, MCM3, MCM4, MCM6

Caption: Models illustrating the roles of CST in genome stability maintenance.(A) CST regulates telomere stability via the telomeric synthesis processes. In the ds telomeric region, CST resolves G4 structures and relieves replication stress in the telomeric region. At telomere ends, CST binds to ss G-overhangs to inhibit the access of telomerase to telomeres. CST also mediates C-strand fill-in to replenish C-strands.(B) CST regulates DNA replication initiation under normal replication condition. In the G1 phase, CST blocks origin licensing by interacting with MCM to prevent CDT1 interacting with MCM. In the S phase, CST interacts with AND-1 and POLα and then facilitates replisome assembly and subsequent initiation of DNA synthesis.(C) CST protects reversed fork stability under replication stress. Top: CST directly binds to the regressed arms of reversed forks to inhibit unscheduled MRE11 degradation of nascent strand DNA. In addition, CST indirectly protects reversed forks via recruiting RAD51 (bottom). (D) CST regulates the ATR-CHK1 pathway under replication stress. CST prevents the degradation of the ATR activator TOPBP1. CST deficiency decreases TOPBP1 protein level, therefore suppressing CHK1 phosphorylation following replication stress.(E) CST controls end-resection during DSB repair and favors c-NHEJ. At DSB sites, 53BP1-RIF1 recruits the Shieldin complex (SHLD1-SHLD2-SHLD3-REV7), which interacts with and recruits CST to DSB ends to counteract end resection.
Paper: CST in maintaining genome stability: beyond telomeres. Xinxing Lyu, et al. DNA Repair (Amst). ;102:103104-103104. PMC8081025, F2
Pathway figure: CST in maintaining genome stability: beyond telomeres
